C1orf52 (Homo sapiens): relations recorded in Comparative Toxicogenomics Database
Pathway Commons computed the links between genes from records about chemicals. Many just mean that two genes share a chemical or a treatment in the cited papers.

C1orf52 has its state changed by OGA.
C1orf52 is affected by FR900359 [PMID 37730182]; coumarin [PMID 35688186]; enzyme inhibitor [PMID 23301498]; ribonucleotide.